Type: protein
Organism: Homo sapiens

Curated causal relations that act on it:
- GRK5 (G protein-coupled receptor kinase 5) down-regulates the activity of [this protein] by phosphorylation at Ser118 (LMEPEGEsYEDPPQE).
  Evidence (PMID 10852916; in vitro): GRK5 prefers alpha-synuclein as a substrate. GRK-mediated phosphorylation inhibits synuclein's interaction with both phospholipids and PLD2. Mutation of Ser118 practically abolishes β-synuclein phosphorylation by both GRK2 and GRK5
- PLK1 (Serine/threonine-protein kinase PLK1) down-regulates the activity of [this protein] by phosphorylation at Ser118 (LMEPEGEsYEDPPQE).
  Evidence (PMID 19889641; Homo sapiens): Polo-like kinase (plk) family (plk1, plk2, and plk3) phosphorylate alpha-syn and beta-syn specifically at ser-129 and ser-118, respectively. Polo-like kinase 2 (plk2) phosphorylates alpha-synuclein at serine 129 in central nervous system. The membrane association of pd-linked mutant alpha -synuclein, but not wild-type -synuclein, was increased by serine 129 phosphorylation.
- PLK2 (Serine/threonine-protein kinase PLK2) down-regulates the activity of [this protein] by phosphorylation at Ser118 (LMEPEGEsYEDPPQE).
  Evidence (PMID 19889641; Homo sapiens): Polo-like kinase (plk) family (plk1, plk2, and plk3) phosphorylate alpha-syn and beta-syn specifically at ser-129 and ser-118, respectively. Polo-like kinase 2 (plk2) phosphorylates alpha-synuclein at serine 129 in central nervous system. The membrane association of pd-linked mutant alpha -synuclein, but not wild-type -synuclein, was increased by serine 129 phosphorylation.
- PLK3 (Serine/threonine-protein kinase PLK3) down-regulates the activity of [this protein] by phosphorylation at Ser118 (LMEPEGEsYEDPPQE).
  Evidence (PMID 19889641; Homo sapiens): Polo-like kinase (plk) family (plk1, plk2, and plk3) phosphorylate alpha-syn and beta-syn specifically at ser-129 and ser-118, respectively. Polo-like kinase 2 (plk2) phosphorylates alpha-synuclein at serine 129 in central nervous system. The membrane association of pd-linked mutant alpha -synuclein, but not wild-type -synuclein, was increased by serine 129 phosphorylation.
- CHEK1 (Serine/threonine-protein kinase Chk1) acts, with unknown effect, on [this protein] by phosphorylation at Tyr127 (EDPPQEEyQEYEPEA).
  Evidence (PMID 21699177; Homo sapiens): Chk preferentially phosphorylates recombinant _-synuclein at tyrosine-127

Regulated entity: SNCB
Identifier: Q16143
Protein name: Beta-synuclein